EC 3.5.1.88: peptide deformylase

Other names: PDF; polypeptide deformylase
Class: Hydrolases (EC 3.-.-.-) > Acting on carbon-nitrogen bonds, other than peptide bonds (EC 3.5.-.-) > In linear amides (EC 3.5.1.-)
Reaction catalysed:
- N-terminal N-formyl-L-methionyl-[peptide] + H2O = N-terminal L-methionyl-[peptide] + formate
Rhea reactions: N-terminal N-formyl-L-methionyl-[peptide] + H2O = N-terminal L-methionyl-[peptide] + formate (RHEA:24420)
Comments:
- Requires Fe(II).
- Also requires at least a dipeptide for an efficient rate of reaction.
- N-terminal L-methionine is a prerequisite for activity but the enzyme has broad specificity at other positions.
- Differs in substrate specificity from EC 3.5.1.31.
Cofactors recorded on its proteins: Fe(2+) (467), Zn(2+) (4), Co(2+) (2)

Swiss-Prot proteins (472 in 436 organisms):
- Acetivibrio thermocellus (strain ATCC 27405 / DSM 1237 / JCM 9322 / NBRC 103400 / NCIMB 10682 / NRRL B-4536 / VPI 7372) (Clostridium thermocellum): def (A3DCX4)
- Acidobacterium capsulatum (strain ATCC 51196 / DSM 11244 / BCRC 80197 / JCM 7670 / NBRC 15755 / NCIMB 13165 / 161): def (C1F541)
- Acidothermus cellulolyticus (strain ATCC 43068 / DSM 8971 / 11B): def (A0LUE1)
- Acinetobacter baumannii (strain SDF): def (B0VNL8)
- Actinobacillus pleuropneumoniae serotype 7 (strain AP76): def (B3GYT7)
- Aeromonas salmonicida (strain A449): def (A4ST57)
- Afipia carboxidovorans (strain ATCC 49405 / DSM 1227 / KCTC 32145 / OM5) (Oligotropha carboxidovorans): def (B6JJP8)
- Agathobacter rectalis (strain ATCC 33656 / DSM 3377 / JCM 17463 / KCTC 5835 / VPI 0990) (Eubacterium rectale): def (C4ZEV9)
- Agrobacterium fabrum (strain C58 / ATCC 33970) (Agrobacterium tumefaciens (strain C58)): def (Q8UID1)
- Alcanivorax borkumensis (strain ATCC 700651 / DSM 11573 / NCIMB 13689 / SK2): def (Q0VTE1)
- Aliivibrio fischeri (strain ATCC 700601 / ES114) (Vibrio fischeri): def (Q5E1Q8)
- Aliivibrio fischeri (strain MJ11) (Vibrio fischeri): def (B5FCW6)
- Aliivibrio salmonicida (strain LFI1238) (Vibrio salmonicida (strain LFI1238)): def (B6EP21)
- Alkalilimnicola ehrlichii (strain ATCC BAA-1101 / DSM 17681 / MLHE-1): def (Q0A5B9)
- Alkaliphilus metalliredigens (strain QYMF): def (A6TRW8)
- Alteromonas mediterranea (strain DSM 17117 / CIP 110805 / LMG 28347 / Deep ecotype): def (B4S291)
- Amoebophilus asiaticus (strain 5a2): def (B3ETT4)
- Aquifex aeolicus (strain VF5): def (O66847)
- Arabidopsis thaliana (Mouse-ear cress): PDF1A (Q9FV53), PDF1B (Q9FUZ2)
- Azotobacter vinelandii (strain DJ / ATCC BAA-1303): def (C1DFV8)
- Bacillus anthracis: def1 (Q81WH1), def2 (Q81MQ9)
- Bacillus cereus (strain ATCC 14579 / DSM 31 / CCUG 7414 / JCM 2152 / NBRC 15305 / NCIMB 9373 / NCTC 2599 / NRRL B-3711): def1 (Q819U0), def2 (Q819K2)
- Bacillus subtilis (strain 168): defA (P94462), defB (Q45495)
- Bacteroides fragilis (strain ATCC 25285 / DSM 2151 / CCUG 4856 / JCM 11019 / LMG 10263 / NCTC 9343 / Onslow / VPI 2553 / EN-2): def (Q5LEQ9)
- Bacteroides fragilis (strain YCH46): def (Q64VP5)
- Bacteroides thetaiotaomicron (strain ATCC 29148 / DSM 2079 / JCM 5827 / CCUG 10774 / NCTC 10582 / VPI-5482 / E50): def (Q8AAP4)
- Bartonella bacilliformis (strain ATCC 35685 / KC583 / Herrer 020/F12,63): def (A1UUB4)
- Bartonella henselae (strain ATCC 49882 / DSM 28221 / CCUG 30454 / Houston 1) (Rochalimaea henselae): def (Q6G5F0)
- Bartonella quintana (strain Toulouse) (Rochalimaea quintana): def (Q6G1G6)
- Bartonella tribocorum (strain DSM 28219 / CCUG 45778 / CIP 105476 / IBS 506): def (A9ILK4)
- Baumannia cicadellinicola subsp. Homalodisca coagulata: def (Q1LT56)
- Bifidobacterium adolescentis (strain ATCC 15703 / DSM 20083 / NCTC 11814 / E194a): def (A1A2Z1)
- Bifidobacterium longum (strain NCC 2705): def1 (Q8G534), def2 (Q8G487)
- Blochmanniella floridana: def (Q7VQC0)
- Blochmanniella pennsylvanica (strain BPEN): def (Q493I1)
- Bordetella bronchiseptica (strain ATCC BAA-588 / NCTC 13252 / RB50) (Alcaligenes bronchisepticus): def1 (Q7WQS9), def2 (Q7WG25)
- Bordetella parapertussis (strain 12822 / ATCC BAA-587 / NCTC 13253): def1 (Q7W1V3), def2 (Q7W4K0)
- Bordetella pertussis (strain Tohama I / ATCC BAA-589 / NCTC 13251): def1 (Q7W0Q0), def2 (Q7VS88)
- Borreliella burgdorferi (strain ATCC 35210 / DSM 4680 / CIP 102532 / B31) (Borrelia burgdorferi): def (O51092)
- Brachyspira hyodysenteriae (strain ATCC 49526 / WA1): def (C0QZQ2)
- Bradyrhizobium diazoefficiens (strain JCM 10833 / BCRC 13528 / IAM 13628 / NBRC 14792 / USDA 110): def (Q89BN9)
- Bradyrhizobium sp. (strain BTAi1 / ATCC BAA-1182): def (A5ESQ7)
- Bradyrhizobium sp. (strain ORS 278): def (A4YLB9)
- Brucella melitensis biotype 1 (strain ATCC 23456 / CCUG 17765 / NCTC 10094 / 16M): def (P63913)
- Brucella suis biovar 1 (strain 1330): def (P63914)
- Buchnera aphidicola subsp. Acyrthosiphon pisum (strain 5A): def (B8D9R9)
- Buchnera aphidicola subsp. Acyrthosiphon pisum (strain APS) (Acyrthosiphon pisum symbiotic bacterium): def (P57563)
- Buchnera aphidicola subsp. Acyrthosiphon pisum (strain Tuc7): def (B8D821)
- Buchnera aphidicola subsp. Baizongia pistaciae (strain Bp): def (P59493)
- Buchnera aphidicola subsp. Cinara cedri (strain Cc): def (Q057D2)
- Buchnera aphidicola subsp. Schizaphis graminum (strain Sg): def (Q8K975)
- Burkholderia multivorans (strain ATCC 17616 / 249): def1 (A0A0H3KB98)
- Caldanaerobacter subterraneus subsp. tengcongensis (strain DSM 15242 / JCM 11007 / NBRC 100824 / MB4) (Thermoanaerobacter tengcongensis): def (Q8R9T0)
- Caldicellulosiruptor bescii (strain ATCC BAA-1888 / DSM 6725 / KCTC 15123 / Z-1320) (Anaerocellum thermophilum): def (B9MR36)
- Campylobacter jejuni subsp. jejuni serotype O:2 (strain ATCC 700819 / NCTC 11168): def (Q9PIT8)
- Carboxydothermus hydrogenoformans (strain ATCC BAA-161 / DSM 6008 / Z-2901): def (Q3AC18)
- Caulobacter sp. (strain K31): def (B0T1S9)
- Caulobacter vibrioides (strain ATCC 19089 / CIP 103742 / CB 15) (Caulobacter crescentus): def (Q9ABF5)
- Caulobacter vibrioides (strain NA1000 / CB15N) (Caulobacter crescentus): def (B8GYE3)
- Cellvibrio japonicus (strain Ueda107) (Pseudomonas fluorescens subsp. cellulosa): def (B3PGY7)
- Chelativorans sp. (strain BNC1): def (Q11LC7)
- Chlamydia abortus (strain DSM 27085 / S26/3) (Chlamydophila abortus): def (Q5L6G8)
- Chlamydia caviae (strain ATCC VR-813 / DSM 19441 / 03DC25 / GPIC) (Chlamydophila caviae): def (Q823U4)
- Chlamydia felis (strain Fe/C-56) (Chlamydophila felis): def (Q253S4)
- Chlamydia muridarum (strain MoPn / Nigg): def (Q9PK41)
- Chlamydia pneumoniae (Chlamydophila pneumoniae): def (Q9Z6J2)
- Chlamydia trachomatis serovar A (strain ATCC VR-571B / DSM 19440 / HAR-13): def (Q3KM05)
- Chlamydia trachomatis serovar D (strain ATCC VR-885 / DSM 19411 / UW-3/Cx): def (O84357)
- Chlamydia trachomatis serovar L2 (strain ATCC VR-902B / DSM 19102 / 434/Bu): def (B0B7S2)
- Chlamydia trachomatis serovar L2b (strain UCH-1/proctitis): def (B0BBY7)
- Chlorobaculum parvum (strain DSM 263 / NCIMB 8327) (Chlorobium vibrioforme subsp. thiosulfatophilum): def (B3QPU5)
- Chlorobaculum tepidum (strain ATCC 49652 / DSM 12025 / NBRC 103806 / TLS) (Chlorobium tepidum): def (Q8KCG7)
- Chlorobium limicola (strain DSM 245 / NBRC 103803 / 6330): def (B3EE19)
- Chlorobium luteolum (strain DSM 273 / BCRC 81028 / 2530) (Pelodictyon luteolum): def (Q3B2U9)
- Chlorobium phaeobacteroides (strain BS1): def (B3EPG5)
- Chlorobium phaeobacteroides (strain DSM 266 / SMG 266 / 2430): def (A1BHK0)
- Chlorobium phaeovibrioides (strain DSM 265 / 1930) (Prosthecochloris vibrioformis (strain DSM 265)): def (A4SFP2)
- Chloroflexus aggregans (strain MD-66 / DSM 9485): def (B8G5R5)
- Chloroflexus aurantiacus (strain ATCC 29364 / DSM 637 / Y-400-fl): def (B9LBS4)
- Chloroflexus aurantiacus (strain ATCC 29366 / DSM 635 / J-10-fl): def (A9WHG7)
- Christiangramia forsetii (strain DSM 17595 / CGMCC 1.15422 / KT0803) (Gramella forsetii): def (A0M3P3)
- Chromobacterium violaceum (strain ATCC 12472 / DSM 30191 / JCM 1249 / CCUG 213 / NBRC 12614 / NCIMB 9131 / NCTC 9757 / MK): def (Q7NQ75)
- Chromohalobacter israelensis (strain ATCC BAA-138 / DSM 3043 / CIP 106854 / NCIMB 13768 / 1H11) (Chromohalobacter salexigens): def (Q1QTJ5)
- Citrobacter koseri (strain ATCC BAA-895 / CDC 4225-83 / SGSC4696): def (A8AQI1)
- Clostridium acetobutylicum (strain ATCC 824 / DSM 792 / JCM 1419 / IAM 19013 / LMG 5710 / NBRC 13948 / NRRL B-527 / VKM B-1787 / 2291 / W): def1 (O05100), def2 (Q97G95)
- Clostridium beijerinckii (strain ATCC 51743 / NCIMB 8052) (Clostridium acetobutylicum): def (O08450)
- Clostridium botulinum (strain Alaska E43 / Type E3): def (B2V4B1)
- Clostridium perfringens (strain 13 / Type A): def1 (Q8XJL2), def2 (Q8XJX0)
- Clostridium tetani (strain Massachusetts / E88): def (Q895Q2)
- Corynebacterium efficiens (strain DSM 44549 / YS-314 / AJ 12310 / JCM 11189 / NBRC 100395): def1 (Q8FT51), def2 (Q8FMD0)
- Corynebacterium glutamicum (strain ATCC 13032 / DSM 20300 / JCM 1318 / BCRC 11384 / CCUG 27702 / LMG 3730 / NBRC 12168 / NCIMB 10025 / NRRL B-2784 / 534): def1 (Q8NQ46), def2 (Q8NM41)
- Coxiella burnetii (strain RSA 493 / Nine Mile phase I): def1 (Q83CV9), def2 (Q83AK6)
- Cronobacter sakazakii (strain ATCC BAA-894) (Enterobacter sakazakii): def (A7MPE9)
- Cytophaga hutchinsonii (strain ATCC 33406 / DSM 1761 / CIP 103989 / NBRC 15051 / NCIMB 9469 / D465): def (Q11X86)
- Dehalococcoides mccartyi (strain ATCC BAA-2100 / JCM 16839 / KCTC 5957 / BAV1): def (A5FRA7)
- Dehalococcoides mccartyi (strain ATCC BAA-2266 / KCTC 15142 / 195) (Dehalococcoides ethenogenes (strain 195)): def (Q3Z8F6)
- Dehalococcoides mccartyi (strain CBDB1): def (Q3ZXA9)
- Deinococcus radiodurans (strain ATCC 13939 / DSM 20539 / JCM 16871 / CCUG 27074 / LMG 4051 / NBRC 15346 / NCIMB 9279 / VKM B-1422 / R1): def (Q9RRQ4)
- Desulfatibacillum aliphaticivorans: def (B8FHH0)
- Desulfitobacterium hafniense (strain DSM 10664 / DCB-2): def (B8FS81)
- Desulfitobacterium hafniense (strain Y51): def (Q24U09)
- Desulforapulum autotrophicum (strain ATCC 43914 / DSM 3382 / VKM B-1955 / HRM2) (Desulfobacterium autotrophicum): def (C0QI55)
- Desulforudis audaxviator (strain MP104C): def (B1I504)
- Desulfosudis oleivorans (strain DSM 6200 / JCM 39069 / Hxd3) (Desulfococcus oleovorans): def (A8ZUK5)
- Desulfotalea psychrophila (strain LSv54 / DSM 12343): def (Q6AQ98)
- Dichelobacter nodosus (strain VCS1703A): def (A5EWL8)
- Dictyoglomus thermophilum (strain ATCC 35947 / DSM 3960 / H-6-12): def (B5YF46)
- Dictyoglomus turgidum (strain DSM 6724 / Z-1310): def (B8E0X7)
- Ectopseudomonas mendocina (strain ymp) (Pseudomonas mendocina): def (A4XNB3)
- Edwardsiella ictaluri (strain 93-146): def (C5BF17)
- Ehrlichia sennetsu (strain ATCC VR-367 / Miyayama) (Neorickettsia sennetsu): def (Q2GE16)
- Elusimicrobium minutum (strain Pei191): def (B2KD65)
- Endomicrobium trichonymphae: def (B1GZ10)
- Enterobacter sp. (strain 638): def (A4WF95)
- Enterococcus faecalis (strain ATCC 700802 / V583): def (Q82ZJ0)
- Erwinia tasmaniensis (strain DSM 17950 / CFBP 7177 / CIP 109463 / NCPPB 4357 / Et1/99): def (B2VK93)
- Erythrobacter litoralis (strain HTCC2594): def (Q2NCT3)
- Escherichia coli (strain 55989 / EAEC): def (B7LHY3)
- Escherichia coli (strain ATCC 8739 / DSM 1576 / NBRC 3972 / NCIMB 8545 / WDCM 00012 / Crooks): def (B1IQ13)
- Escherichia coli (strain K12 / DH10B): def (B1X6D9)
- Escherichia coli (strain K12 / MC4100 / BW2952): def (C4ZUE1)
- Escherichia coli (strain K12): def (P0A6K3)
- Escherichia coli (strain SE11): def (B6I200)
- Escherichia coli (strain SMS-3-5 / SECEC): def (B1LGP3)
- Escherichia coli (strain UTI89 / UPEC): def (Q1R646)
- Escherichia coli O127:H6 (strain E2348/69 / EPEC): def (B7UK10)
- Escherichia coli O157:H7: def (P0A6K5)
- Escherichia coli O157:H7 (strain EC4115 / EHEC): def (B5YT06)
- Escherichia coli O17:K52:H18 (strain UMN026 / ExPEC): def (B7NDQ8)
- Escherichia coli O1:K1 / APEC: def (A1AGH8)
- Escherichia coli O45:K1 (strain S88 / ExPEC): def (B7MCQ2)
- Escherichia coli O6:H1 (strain CFT073 / ATCC 700928 / UPEC): def (P0A6K4)
- Escherichia coli O6:K15:H31 (strain 536 / UPEC): def (Q0TCH5)
- Escherichia coli O7:K1 (strain IAI39 / ExPEC): def (B7NLK6)
- Escherichia coli O8 (strain IAI1): def (B7M0Z2)
- Escherichia coli O81 (strain ED1a): def (B7N171)
- Escherichia coli O9:H4 (strain HS): def (A8A591)
- Escherichia fergusonii (strain ATCC 35469 / DSM 13698 / CCUG 18766 / IAM 14443 / JCM 21226 / LMG 7866 / NBRC 102419 / NCTC 12128 / CDC 0568-73): def (B7LRQ3)
- Finegoldia magna (strain ATCC 29328 / DSM 20472 / WAL 2508) (Peptostreptococcus magnus): def (B0S139)
- Flavobacterium johnsoniae (strain ATCC 17061 / DSM 2064 / JCM 8514 / BCRC 14874 / CCUG 350202 / NBRC 14942 / NCIMB 11054 / UW101) (Cytophaga johnsonae): def (A5FGV5)
- Flavobacterium psychrophilum (strain ATCC 49511 / DSM 21280 / CIP 103535 / JIP02/86): def (A6H0E7)
- Fusobacterium nucleatum subsp. nucleatum (strain ATCC 25586 / DSM 15643 / BCRC 10681 / CIP 101130 / JCM 8532 / KCTC 2640 / LMG 13131 / VPI 4355): def (Q8REF0)
- Geobacillus stearothermophilus (Bacillus stearothermophilus): def2 (O31410)
- Glaesserella parasuis serovar 5 (strain SH0165) (Haemophilus parasuis): def (B8F726)
- Gloeobacter violaceus (strain ATCC 29082 / PCC 7421): def1 (Q7NJV3), def2 (Q7NIF5)
- Haemophilus ducreyi (strain 35000HP / ATCC 700724): def (Q7VKK9)
- Haemophilus influenzae (strain 86-028NP): def (Q4QMV6)
- Haemophilus influenzae (strain ATCC 51907 / DSM 11121 / KW20 / Rd): def (P44786)
- Haemophilus influenzae (strain PittEE): def (A5UEB4)
- Haemophilus influenzae (strain PittGG): def (A5UH92)
- Hahella chejuensis (strain KCTC 2396): def (Q2SQX1)
- Halalkalibacterium halodurans (strain ATCC BAA-125 / DSM 18197 / FERM 7344 / JCM 9153 / C-125) (Bacillus halodurans): def (Q9K9I9)
- Halothermothrix orenii (strain H 168 / OCM 544 / DSM 9562): def (B8CWS6)
- Hamiltonella defensa subsp. Acyrthosiphon pisum (strain 5AT): def (C4K6Y0)
- Helicobacter acinonychis (strain Sheeba): def (Q17XD4)
- Helicobacter hepaticus (strain ATCC 51449 / 3B1): def (Q7VIN5)
- Helicobacter pylori (strain ATCC 700392 / 26695) (Campylobacter pylori): def (P56419)
- Helicobacter pylori (strain DSM 105292 / G27): def (B5Z7F5)
- Helicobacter pylori (strain HPAG1): def (Q1CT77)
- Helicobacter pylori (strain J99 / ATCC 700824) (Campylobacter pylori J99): def (Q9ZL51)
- Helicobacter pylori (strain P12): def (B6JM24)
- Helicobacter pylori (strain Shi470): def (B2UT38)
- Heliobacterium modesticaldum (strain ATCC 51547 / Ice1): def (B0TGS8)
- Histophilus somni (strain 129Pt) (Haemophilus somnus): def (Q0I181)
- Histophilus somni (strain 2336) (Haemophilus somnus): def (B0UWZ5)
- Homo sapiens (Human): PDF (Q9HBH1)
- Hydrogenovibrio crunogenus (strain DSM 25203 / XCL-2) (Thiomicrospira crunogena): def (Q31J84)
- Hyphomonas neptunium (strain ATCC 15444): def (Q0C4V1)
- Idiomarina loihiensis (strain ATCC BAA-735 / DSM 15497 / L2-TR): def (Q5QXI5)
- Karelsulcia muelleri (strain GWSS) (Sulcia muelleri): def (A8Z5V9)
- Klebsiella pneumoniae subsp. pneumoniae (strain ATCC 700721 / MGH 78578): def (A6TEU0)
- Klebsiella variicola (strain 342) (Klebsiella pneumoniae): def (B5XNC4)
- Lachnoclostridium phytofermentans (strain ATCC 700394 / DSM 18823 / ISDg) (Clostridium phytofermentans): def (A9KM99)
- Lacticaseibacillus casei (strain BL23) (Lactobacillus casei): def (B3WE13)
- Lacticaseibacillus paracasei (strain ATCC 334 / BCRC 17002 / CCUG 31169 / CIP 107868 / KCTC 3260 / NRRL B-441) (Lactobacillus paracasei): def (Q039N7)
- Lactiplantibacillus plantarum (strain ATCC BAA-793 / NCIMB 8826 / WCFS1) (Lactobacillus plantarum): def (Q88VB2)
- Lactobacillus delbrueckii subsp. bulgaricus (strain ATCC 11842 / DSM 20081 / BCRC 10696 / JCM 1002 / NBRC 13953 / NCIMB 11778 / NCTC 12712 / WDCM 00102 / Lb 14): def (Q1GAR4)
- Lactobacillus delbrueckii subsp. bulgaricus (strain ATCC BAA-365 / Lb-18): def (Q04B51)
- Lactobacillus gasseri (strain ATCC 33323 / DSM 20243 / BCRC 14619 / CIP 102991 / JCM 1131 / KCTC 3163 / NCIMB 11718 / NCTC 13722 / AM63): def (Q042S1)
- Lactobacillus helveticus (strain DPC 4571): def (A8YUR0)
- Lactobacillus johnsonii (strain CNCM I-12250 / La1 / NCC 533): def (Q74JW2)
- Lactococcus lactis subsp. lactis (strain IL1403) (Streptococcus lactis): def (Q48661)
- Latilactobacillus sakei subsp. sakei (strain 23K) (Lactobacillus sakei subsp. sakei): def (Q38WP3)
- Leptospira biflexa serovar Patoc (strain Patoc 1 / ATCC 23582 / Paris): def (B0SQM2)
- Leptospira biflexa serovar Patoc (strain Patoc 1 / Ames): def (B0SHH1)
- Leptospira borgpetersenii serovar Hardjo-bovis (strain JB197): def (Q04RW4)
- Leptospira borgpetersenii serovar Hardjo-bovis (strain L550): def (Q051Q7)
- Leptospira interrogans serogroup Icterohaemorrhagiae serovar Lai (strain 56601): def (Q93LE9)
- Leptospira interrogans serogroup Icterohaemorrhagiae serovar copenhageni (strain Fiocruz L1-130): def (Q72S74)
- Levilactobacillus brevis (strain ATCC 367 / BCRC 12310 / CIP 105137 / JCM 1170 / LMG 11437 / NCIMB 947 / NCTC 947) (Lactobacillus brevis): def (Q03QL3)
- Ligilactobacillus salivarius (strain UCC118) (Lactobacillus salivarius): def (Q1WU76)
- Limosilactobacillus fermentum (strain NBRC 3956 / LMG 18251) (Lactobacillus fermentum): def (B2GBA3)
- Limosilactobacillus reuteri (strain DSM 20016) (Lactobacillus reuteri): def (A5VJ71)
- Limosilactobacillus reuteri subsp. reuteri (strain JCM 1112) (Lactobacillus reuteri): def (B2G6P1)
- Listeria innocua serovar 6a (strain ATCC BAA-680 / CLIP 11262): def (Q92CX8)
- Listeria monocytogenes serotype 4a (strain HCC23): def (B8DCF7)
- Listeria monocytogenes serotype 4b (strain CLIP80459): def (C1L1X2)
- Listeria monocytogenes serotype 4b (strain F2365): def (Q721B5)
- Listeria monocytogenes serovar 1/2a (strain ATCC BAA-679 / EGD-e): def (Q8Y866)
- Listeria welshimeri serovar 6b (strain ATCC 35897 / DSM 20650 / CCUG 15529 / CIP 8149 / NCTC 11857 / SLCC 5334 / V8): def (A0AHG3)
- Macrococcoides caseolyticum (strain JCSC5402) (Macrococcus caseolyticus): def (B9EB04)
- Malacoplasma penetrans (strain HF-2) (Mycoplasma penetrans): def (Q8EVJ8)
- Mannheimia succiniciproducens (strain KCTC 0769BP / MBEL55E): def (Q65QF2)
- Maricaulis maris (strain MCS10) (Caulobacter maris): def (Q0ASK2)
- Mesorhizobium japonicum (strain LMG 29417 / CECT 9101 / MAFF 303099) (Mesorhizobium loti (strain MAFF 303099)): def (Q98D52)
- Methylacidiphilum infernorum (isolate V4) (Methylokorus infernorum (strain V4)): def (B3DUG9)
- Methylocella silvestris (strain DSM 15510 / CIP 108128 / LMG 27833 / NCIMB 13906 / BL2): def (B8ENG6)
- Microchaete diplosiphon (Fremyella diplosiphon): def (P94601)
- Moorella thermoacetica (strain ATCC 39073 / JCM 9320): def (Q2RK25)
- Mus musculus (Mouse): Pdf (S4R2K0)
- Mycobacterium bovis (strain ATCC BAA-935 / AF2122/97): def (Q7U206)
- Mycobacterium bovis (strain BCG / Pasteur 1173P2): def (A1KFQ1)
- Mycobacterium bovis (strain BCG / Tokyo 172 / ATCC 35737 / TMC 1019): def (C1AKA5)
- Mycobacterium leprae (strain Br4923): def (B8ZSF6)
- Mycobacterium leprae (strain TN): def (Q9CBI2)
- Mycobacterium marinum (strain ATCC BAA-535 / M): def (B2HQN4)
- Mycobacterium sp. (strain JLS): def (A3PTZ4)
- Mycobacterium sp. (strain KMS): def (A1UAD9)
- Mycobacterium sp. (strain MCS): def (Q1BEJ4)
- Mycobacterium tuberculosis (strain ATCC 25177 / H37Ra): def (A5TZF5)
- Mycobacterium tuberculosis (strain ATCC 25618 / H37Rv): def (P9WIJ3)
- Mycobacterium tuberculosis (strain CDC 1551 / Oshkosh): def (P9WIJ2)
- Mycobacterium ulcerans (strain Agy99): def (A0PNK2)
- Mycobacteroides abscessus (strain ATCC 19977 / DSM 44196 / CCUG 20993 / CIP 104536 / JCM 13569 / NCTC 13031 / TMC 1543 / L948) (Mycobacterium abscessus): def (B1MIN9)
- Mycolicibacterium gilvum (strain PYR-GCK) (Mycobacterium gilvum (strain PYR-GCK)): def (A4T2T4)
- Mycolicibacterium paratuberculosis (strain ATCC BAA-968 / K-10) (Mycobacterium paratuberculosis): def (Q73T03)
- Mycolicibacterium smegmatis (strain ATCC 700084 / mc(2)155) (Mycobacterium smegmatis): def (A0QQP8)
- Mycolicibacterium vanbaalenii (strain DSM 7251 / JCM 13017 / BCRC 16820 / KCTC 9966 / NRRL B-24157 / PYR-1) (Mycobacterium vanbaalenii): def (A1T320)
- Mycoplasmoides gallisepticum (strain R(low / passage 15 / clone 2)) (Mycoplasma gallisepticum): def (Q7NAK8)
- Mycoplasmoides genitalium (strain ATCC 33530 / DSM 19775 / NCTC 10195 / G37) (Mycoplasma genitalium): def (P47352)
- Mycoplasmoides pneumoniae (strain ATCC 29342 / M129 / Subtype 1) (Mycoplasma pneumoniae): def (P75527)
- Mycoplasmopsis pulmonis (strain UAB CTIP) (Mycoplasma pulmonis): def (Q98PN3)
- Natranaerobius thermophilus (strain ATCC BAA-1301 / DSM 18059 / JW/NM-WN-LF): def (B2A2K1)
- Nautilia profundicola (strain ATCC BAA-1463 / DSM 18972 / AmH): def (B9L6X1)
- Neisseria gonorrhoeae (strain ATCC 700825 / FA 1090): def (Q5F5P6)
- Neisseria meningitidis serogroup A / serotype 4A (strain DSM 15465 / Z2491): def (P63915)
- Neisseria meningitidis serogroup B (strain ATCC BAA-335 / MC58): def (P63916)
- Neisseria meningitidis serogroup C (strain 053442): def (A9M464)
- Neisseria meningitidis serogroup C / serotype 2a (strain ATCC 700532 / DSM 15464 / FAM18): def (A1KRE5)
- Nitrobacter hamburgensis (strain DSM 10229 / NCIMB 13809 / X14): def (Q1QH78)
- Nitrosococcus oceani (strain ATCC 19707 / BCRC 17464 / JCM 30415 / NCIMB 11848 / C-107): def (Q3J6U0)
- Nitrosomonas europaea (strain ATCC 19718 / CIP 103999 / KCTC 2705 / NBRC 14298): def1 (Q82TW4), def2 (Q82TC8)
- Nostoc sp. (strain PCC 7120 / SAG 25.82 / UTEX 2576): def1 (Q8YSK6), def2 (Q8YVH1)
- Novosphingobium aromaticivorans (strain ATCC 700278 / DSM 12444 / CCUG 56034 / CIP 105152 / NBRC 16084 / F199): def (Q2G491)
- Oceanobacillus iheyensis (strain DSM 14371 / CIP 107618 / JCM 11309 / KCTC 3954 / HTE831): def (Q8ER96)
- Opitutus terrae (strain DSM 11246 / JCM 15787 / PB90-1): def (B1ZMD5)
- Orientia tsutsugamushi (strain Boryong) (Rickettsia tsutsugamushi): def (A5CF65)
- Orientia tsutsugamushi (strain Ikeda) (Rickettsia tsutsugamushi): def (B3CTU1)
- Oryza sativa subsp. japonica (Rice): PDF1A (B6RGY0), PDF1B (Q5VNN5)
- Parabacteroides distasonis (strain ATCC 8503 / DSM 20701 / CIP 104284 / JCM 5825 / NCTC 11152): def (A6L9R8)
- Parafrankia sp. (strain EAN1pec): def (A8LE21)
- Parasynechococcus marenigrum (strain WH8102): def (Q7U9D4)
- Pasteurella multocida (strain Pm70): def (P57948)
- Pectobacterium atrosepticum (strain SCRI 1043 / ATCC BAA-672) (Erwinia carotovora subsp. atroseptica): def (Q6D002)
- Pectobacterium carotovorum subsp. carotovorum (strain PC1): def (C6DFR5)
- Pediococcus pentosaceus (strain ATCC 25745 / CCUG 21536 / LMG 10740 / 183-1w): def (Q03F09)
- Pelagibacter ubique (strain HTCC1062): def (Q4FNG1)
- Pelodictyon phaeoclathratiforme (strain DSM 5477 / BU-1): def (B4SBG6)
- Pelotomaculum thermopropionicum (strain DSM 13744 / JCM 10971 / SI): def (A5D1C0)
- Phenylobacterium zucineum (strain HLK1): def (B4RDT8)
- Phocaeicola vulgatus (strain ATCC 8482 / DSM 1447 / JCM 5826 / CCUG 4940 / NBRC 14291 / NCTC 11154) (Bacteroides vulgatus): def (A6L7J9)
- Photorhabdus laumondii subsp. laumondii (strain DSM 15139 / CIP 105565 / TT01) (Photorhabdus luminescens subsp. laumondii): def (Q7MYI2)
- Picosynechococcus sp. (strain ATCC 27264 / PCC 7002 / PR-6) (Agmenellum quadruplicatum): def (B1XJP0)
- Polynucleobacter necessarius subsp. necessarius (strain STIR1): def (B1XSN2)
- Porphyromonas gingivalis (strain ATCC 33277 / DSM 20709 / CIP 103683 / JCM 12257 / NCTC 11834 / 2561): def (B2RMJ1)
- Porphyromonas gingivalis (strain ATCC BAA-308 / W83): def (Q7MT07)
- Prochlorococcus marinus (strain AS9601): def (A2BNK7)
- Prochlorococcus marinus (strain MIT 9312): def (Q31DB4)
- Prochlorococcus marinus (strain MIT 9313): def1 (Q7V8G6), def2 (Q7V5F9)
- Prochlorococcus marinus (strain MIT 9515): def (A2BU25)
- Prochlorococcus marinus (strain NATL1A): def (A2BZN6)
- Prochlorococcus marinus (strain NATL2A): def (Q46HV9)
- Prochlorococcus marinus (strain SARG / CCMP1375 / SS120): def (Q7VED2)
- Prochlorococcus marinus subsp. pastoris (strain CCMP1986 / NIES-2087 / MED4): def (Q7V3K7)
- Prosthecochloris aestuarii (strain DSM 271 / SK 413): def (B4S9B9)
- Pseudoalteromonas translucida (strain TAC 125): def (Q3IDI2)
- Pseudomonas aeruginosa (strain ATCC 15692 / DSM 22644 / CIP 104116 / JCM 14847 / LMG 12228 / 1C / PRS 101 / PAO1): def (Q9I7A8)
- Pseudomonas putida (strain ATCC 47054 / DSM 6125 / CFBP 8728 / NCIMB 11950 / KT2440): def1 (Q88RR1), def2 (Q88EA7)
- Pseudomonas syringae pv. tomato (strain ATCC BAA-871 / DC3000): def1 (Q88B43), def2 (Q886I1)
- Pseudothermotoga lettingae (strain ATCC BAA-301 / DSM 14385 / NBRC 107922 / TMO) (Thermotoga lettingae): def (A8F524)
- Psychrobacter arcticus (strain DSM 17307 / VKM B-2377 / 273-4): def (Q4FVQ4)
- Psychrobacter cryohalolentis (strain ATCC BAA-1226 / DSM 17306 / VKM B-2378 / K5): def (Q1QET1)
- Psychrobacter sp. (strain PRwf-1): def (A5WBG1)
- Ralstonia nicotianae (strain ATCC BAA-1114 / GMI1000) (Ralstonia solanacearum): def1 (Q8Y3B0), def2 (Q8XZJ6)
- Rhizobium meliloti (strain 1021) (Ensifer meliloti) (Sinorhizobium meliloti): def (Q92SH6)
- Rhizorhabdus wittichii (strain DSM 6014 / CCUG 31198 / JCM 15750 / NBRC 105917 / EY 4224 / RW1) (Sphingomonas wittichii): def (A5VDM3)
- Rhodococcus opacus (strain B4): def (C1B0D9)
- Rhodopirellula baltica (strain DSM 10527 / NCIMB 13988 / SH1): def (Q7UHZ5)
- Rhodopseudomonas palustris (strain ATCC BAA-98 / CGA009): def (Q6NC51)
- Rhodopseudomonas palustris (strain BisA53): def (Q07TX0)
- Rhodopseudomonas palustris (strain BisB18): def (Q21B62)
- Rhodopseudomonas palustris (strain BisB5): def (Q13F18)
- Rhodopseudomonas palustris (strain HaA2): def (Q2J2C6)
- Rhodopseudomonas palustris (strain TIE-1): def (B3QCH1)
- Rickettsia akari (strain Hartford): def (A8GMJ8)
- Rickettsia canadensis (strain McKiel): def (A8EXV2)
- Rickettsia conorii (strain ATCC VR-613 / Malish 7): def1 (Q92IZ1), def2 (Q92JI7)
- Rickettsia prowazekii (strain Madrid E): def (Q9ZDV8)
- Rickettsia typhi (strain ATCC VR-144 / Wilmington): def (Q68XG1)
- Roseiflexus castenholzii (strain DSM 13941 / HLO8): def (A7NPM9)
- Roseiflexus sp. (strain RS-1): def (A5US58)
- Saccharophagus degradans (strain 2-40 / ATCC 43961 / DSM 17024): def (Q21PV5)
- Salinibacter ruber (strain DSM 13855 / M31): def (Q2S316)
- Salmonella agona (strain SL483): def (B5F7R3)
- Salmonella arizonae (strain ATCC BAA-731 / CDC346-86 / RSK2980): def (A9MN80)
- Salmonella choleraesuis (strain SC-B67): def (Q57J64)
- Salmonella dublin (strain CT_02021853): def (B5FJI2)
- Salmonella enteritidis PT4 (strain P125109): def (B5R1E3)
- Salmonella gallinarum (strain 287/91 / NCTC 13346): def (B5RH49)
- Salmonella heidelberg (strain SL476): def (B4TJX7)
- Salmonella newport (strain SL254): def (B4SUQ8)
- Salmonella paratyphi A (strain AKU_12601): def (B5BGV3)
- Salmonella paratyphi A (strain ATCC 9150 / SARB42): def (Q5PIT8)
- Salmonella paratyphi B (strain ATCC BAA-1250 / SPB7): def (A9N8B1)
- Salmonella schwarzengrund (strain CVM19633): def (B4TXB0)
- Salmonella typhi: def (Q8Z1W9)
- Salmonella typhimurium (strain LT2 / SGSC1412 / ATCC 700720): def (Q8ZLM7)
- Serratia proteamaculans (strain 568): def (A8GKG5)
- Shewanella oneidensis (strain ATCC 700550 / JCM 31522 / CIP 106686 / LMG 19005 / NCIMB 14063 / MR-1): def1 (Q8EKQ8), def2 (Q8EHZ2), def3 (Q8EE60)
- Shigella boydii serotype 18 (strain CDC 3083-94 / BS512): def (B2U2Q4)
- Shigella boydii serotype 4 (strain Sb227): def (Q31VZ0)
- Shigella dysenteriae serotype 1 (strain Sd197): def (Q32B63)
- Shigella flexneri: def (Q83PZ1)
- Shigella flexneri serotype 5b (strain 8401): def (Q0T016)
- Shigella sonnei (strain Ss046): def (Q3YWX3)
- Shouchella clausii (strain KSM-K16) (Alkalihalobacillus clausii): def (Q5WFA2)
- Sodalis glossinidius (strain morsitans): def (Q2NQQ4)
- Solanum lycopersicum (Tomato) (Lycopersicon esculentum): PDF1A (Q9FUZ0), PDF1B (Q9FV54)
- Staphylococcus aureus: def (P68826)
- Staphylococcus aureus (strain COL): def (Q5HGZ3)
- Staphylococcus aureus (strain MRSA252): def (Q6GHZ4)
- Staphylococcus aureus (strain MSSA476): def (Q6GAC3)
- Staphylococcus aureus (strain MW2): def (Q8NX78)
- Staphylococcus aureus (strain Mu50 / ATCC 700699): def (P68825)
- Staphylococcus aureus (strain N315): def (P99077)
- Staphylococcus epidermidis (strain ATCC 12228 / FDA PCI 1200): def (Q8CPN4)
- Staphylococcus epidermidis (strain ATCC 35984 / DSM 28319 / BCRC 17069 / CCUG 31568 / BM 3577 / RP62A): def (Q5HQ78)
- Stenotrophomonas maltophilia (strain K279a): def (B2FIR4)
- Stenotrophomonas maltophilia (strain R551-3): def (B4SKH7)
- Streptococcus agalactiae serotype III (strain NEM316): def (Q8E378)
- Streptococcus agalactiae serotype Ia (strain ATCC 27591 / A909 / CDC SS700): def (Q3JZ45)
- Streptococcus agalactiae serotype V (strain ATCC BAA-611 / 2603 V/R): def (Q8DXF6)
- Streptococcus equi subsp. equi (strain 4047): def (C0M9E1)
- Streptococcus equi subsp. zooepidemicus (strain H70): def (C0MFA6)
- Streptococcus equi subsp. zooepidemicus (strain MGCS10565): def (B4U576)
- Streptococcus gordonii (strain Challis / ATCC 35105 / BCRC 15272 / CH1 / DL1 / V288): def (A8AV30)
- Streptococcus mutans serotype c (strain ATCC 700610 / UA159): def (Q8DWC2)
- Streptococcus pneumoniae (strain 70585): def (C1C851)
- Streptococcus pneumoniae (strain ATCC 700669 / Spain 23F-1): def (B8ZL02)
- Streptococcus pneumoniae (strain ATCC BAA-255 / R6): def (Q8DP79)
- Streptococcus pneumoniae (strain CGSP14): def (B2IQS1)
- Streptococcus pneumoniae (strain Hungary19A-6): def (B1ICN7)
- Streptococcus pneumoniae (strain JJA): def (C1CF38)
- Streptococcus pneumoniae (strain P1031): def (C1CLF5)
- Streptococcus pneumoniae (strain Taiwan19F-14): def (C1CQR2)
- Streptococcus pneumoniae serotype 19F (strain G54): def (B5E5U9)
- Streptococcus pneumoniae serotype 2 (strain D39 / NCTC 7466): def (Q04JP7)
- Streptococcus pneumoniae serotype 4 (strain ATCC BAA-334 / TIGR4): def (Q9F2F0)
- Streptococcus pyogenes serotype M1: def (P68771)
- Streptococcus pyogenes serotype M12 (strain MGAS2096): def (Q1J9R7)
- Streptococcus pyogenes serotype M12 (strain MGAS9429): def (Q1JJW6)
- Streptococcus pyogenes serotype M18 (strain MGAS8232): def (Q8NZB7)
- Streptococcus pyogenes serotype M2 (strain MGAS10270): def (Q1JEV7)
- Streptococcus pyogenes serotype M28 (strain MGAS6180): def (Q48R93)
- Streptococcus pyogenes serotype M3 (strain ATCC BAA-595 / MGAS315): def (P0DC96)
- Streptococcus pyogenes serotype M3 (strain SSI-1): def (P0DC97)
- Streptococcus pyogenes serotype M4 (strain MGAS10750): def (Q1J4M3)
- Streptococcus pyogenes serotype M49 (strain NZ131): def (B5XIL1)
- Streptococcus pyogenes serotype M5 (strain Manfredo): def (A2RGI0)
- Streptococcus pyogenes serotype M6 (strain ATCC BAA-946 / MGAS10394): def (Q5X9V1)
- Streptococcus suis (strain 05ZYH33): def (A4VXS1)
- Streptococcus suis (strain 98HAH33): def (A4W418)
- Streptococcus thermophilus (strain ATCC BAA-250 / LMG 18311): def (Q5M6B0)
- Streptococcus thermophilus (strain ATCC BAA-491 / LMD-9): def (Q03MP6)
- Streptococcus thermophilus (strain CNRZ 1066): def (Q5M1R9)
- Streptococcus uberis (strain ATCC BAA-854 / 0140J): def (B9DTD6)
- Streptomyces avermitilis (strain ATCC 31267 / DSM 46492 / JCM 5070 / NBRC 14893 / NCIMB 12804 / NRRL 8165 / MA-4680): def1 (Q82IV0), def2 (Q826Q0), def3 (Q825U9)
- Streptomyces coelicolor (strain ATCC BAA-471 / A3(2) / M145): def1 (Q9RD27), def2 (Q9FCA2), def3 (Q9XAQ2), def4 (Q9K4A0)
- Stutzerimonas stutzeri (strain A1501) (Pseudomonas stutzeri): def (A4VFH8)
- Symbiobacterium thermophilum (strain DSM 24528 / JCM 14929 / IAM 14863 / T): def (Q67PR5)
- Synechococcus sp. (strain CC9311): def (Q0I7A5)
- Synechococcus sp. (strain CC9605): def (Q3AHC4)
- Synechococcus sp. (strain CC9902): def (Q3AZU8)
- Synechococcus sp. (strain RCC307): def (A5GQU9)
- Synechocystis sp. (strain ATCC 27184 / PCC 6803 / Kazusa): def (P73441)
- Syntrophobacter fumaroxidans (strain DSM 10017 / MPOB): def (A0LEJ7)
- Syntrophomonas wolfei subsp. wolfei (strain DSM 2245B / Goettingen): def (Q0AXL3)
- Teredinibacter turnerae (strain ATCC 39867 / T7901): def (C5BKQ0)
- Thermoanaerobacter pseudethanolicus (strain ATCC 33223 / 39E) (Clostridium thermohydrosulfuricum): def (B0KA11)
- Thermoanaerobacter sp. (strain X514): def (B0K292)
- Thermodesulfovibrio yellowstonii (strain ATCC 51303 / DSM 11347 / YP87): def (B5YIL7)
- Thermomicrobium roseum (strain ATCC 27502 / DSM 5159 / P-2): def (B9L0C1)
- Thermosynechococcus vestitus (strain NIES-2133 / IAM M-273 / BP-1): def (Q8DIB4)
- Thermotoga maritima (strain ATCC 43589 / DSM 3109 / JCM 10099 / NBRC 100826 / MSB8): def (P96113)
- Thermotoga neapolitana (strain ATCC 49049 / DSM 4359 / NBRC 107923 / NS-E): def (B9K7G9)
- Thermotoga petrophila (strain ATCC BAA-488 / DSM 13995 / JCM 10881 / RKU-1): def (A5ILS1)
- Thermotoga sp. (strain RQ2): def (B1LB14)
- Thermus thermophilus: def (P43522)
- Thermus thermophilus (strain ATCC 27634 / DSM 579 / HB8): def (Q5SLH2)
- Thermus thermophilus (strain ATCC BAA-163 / DSM 7039 / HB27): def (Q72H33)
- Thioalkalivibrio sulfidiphilus (strain HL-EbGR7): def (B8GU11)
- Tolumonas auensis (strain DSM 9187 / NBRC 110442 / TA 4): def (C4L7Y4)
- Treponema pallidum (strain DSM 117211 / Nichols): def (O83738)
- Treponema pallidum subsp. pallidum (strain SS14): def (B2S3Z6)
- Tropheryma whipplei (strain TW08/27) (Whipple's bacillus): def (Q83HQ3)
- Tropheryma whipplei (strain Twist) (Whipple's bacillus): def (Q83GH8)
- Ureaplasma parvum serovar 3 (strain ATCC 27815 / 27 / NCTC 11736): def (B1AJA6)
- Ureaplasma parvum serovar 3 (strain ATCC 700970): def (Q9PQ25)
- Vibrio campbellii (strain ATCC BAA-1116): def (A7N121)
- Vibrio cholerae serotype O1 (strain ATCC 39315 / El Tor Inaba N16961): def1 (Q9KVU3), def2 (Q9KN16)
- Vibrio parahaemolyticus serotype O3:K6 (strain RIMD 2210633): def1 (Q87KD5), def2 (Q87I22)
- Vibrio vulnificus (strain CMCP6): def1 (Q8DDE3), def2 (Q8D5P5)
- Vibrio vulnificus (strain YJ016): def1 (Q7MCQ2), def2 (Q7MGK6)
- Wigglesworthia glossinidia brevipalpis: def (Q8D258)
- Wolbachia pipientis subsp. Culex pipiens (strain wPip): def (B3CMB1)
- Wolbachia pipientis wMel: def (Q73IJ6)
- Wolbachia sp. subsp. Brugia malayi (strain TRS): def (Q5GTG9)
- Wolbachia sp. subsp. Drosophila simulans (strain wRi): def (C0R5A2)
- Wolinella succinogenes (strain ATCC 29543 / DSM 1740 / CCUG 13145 / JCM 31913 / LMG 7466 / NCTC 11488 / FDC 602W) (Vibrio succinogenes): def (Q7M7M2)
- Xanthomonas campestris pv. campestris (strain ATCC 33913 / DSM 3586 / NCPPB 528 / LMG 568 / P 25): def1 (Q8PCN7), def2 (Q8P4F9)
- Xanthomonas citri pv. citri (strain 306): def1 (Q8PGV2), def2 (Q8PG20)
- Xylella fastidiosa (strain 9a5c): def (P63917)
- Xylella fastidiosa (strain M12): def (B0U4M4)
- Xylella fastidiosa (strain M23): def (B2I8S4)
- Xylella fastidiosa (strain Temecula1 / ATCC 700964): def (P63918)
- Yersinia enterocolitica serotype O:8 / biotype 1B (strain NCTC 13174 / 8081): def (A1JRZ1)
- Yersinia pestis: def (Q8ZJ79)
- Yersinia pestis (strain Pestoides F): def (A4TH23)
- Yersinia pestis bv. Antiqua (strain Angola): def (A9R927)
- Yersinia pestis bv. Antiqua (strain Antiqua): def (Q1C2X9)
- Yersinia pestis bv. Antiqua (strain Nepal516): def (Q1CCX6)
- Yersinia pseudotuberculosis serotype I (strain IP32953): def (Q664V4)
- Yersinia pseudotuberculosis serotype IB (strain PB1/+): def (B2K504)
- Yersinia pseudotuberculosis serotype O:1b (strain IP 31758): def (A7FNK2)
- Yersinia pseudotuberculosis serotype O:3 (strain YPIII): def (B1JJH8)
- Zymomonas mobilis subsp. mobilis (strain ATCC 31821 / ZM4 / CP4): def (Q9REQ2)
